Signaling Model from CAR Antigen Binding Through ERK Activation, Incorporating Models from literatureArrows and bars indicate activating and inhibitory interactions, respectively
ERK Activation in CAR T Cells Is Amplified by CD28-Mediated Increase in CD3ζ Phosphorylation. Jennifer A. Rohrs, et al. iScience. 2020 Apr 24;23(4):101023. PMC7178546, F1

Schematic of Signaling Model from CAR Antigen Binding Through ERK Activation, Incorporating Models from literatureArrows and bars indicate activating and inhibitory interactions, respectively. Dashed lines denote the same species in multiple Modules.Module I: LCK regulation, autophosphorylation, and phosphorylation of the CAR intracellular signaling domains and ZAP-70.Module II: CD45 and SHP1 phosphatase activity. CD45 is constitutively active in resting T cells, but it is excluded from the signaling area upon CAR binding to its ligand. SHP1 is recruited to the area by singly phosphorylated CD3ζ ITAMs and is activated by LCK.Module III: the LAT signalosome forms when ZAP-70 binds to doubly phosphorylated ITAMs and becomes phosphorylated by LCK. It can then phosphorylate sites on LAT and SLP76. Phosphorylated sites on LAT can bind proteins Grb2, GADS, and PLCγ. Grb2 can bind to SOS, whereas GADS binds to SLP76. SLP76 recruits Tec family kinases, such as ITK, which can then phosphorylate and activate PLCγ.Module IV: PLCγ and SOS can activate Ras-GDP to Ras-GTP. Ras-GTP can be inactivated by RasGAP. Once activated, RAS-GTP can activate the MAPK pathway, which leads to ERK activation. Doubly phosphorylated ERK can phosphorylate LCK at a protection site, which prevents LCK from associating with SHP1, resulting in a positive feedback loop.

Text mining of the figure suggests these Homo sapiens genes: CD19, LCK, CSK, TAM, GRB2, ITK, LAT, SCFV, CD37
